dimethyl phthalate
Homo sapiens, Comparative Toxicogenomics Database, MeSH C024629

Dimethyl phthalate binds to protein:
- PPARA, PPARD, PPARG, RXRA, RXRB, RXRG (PMID 23843199)
- NR1I3 (PMID 25938866)

Dimethyl phthalate results in increased expression of mRNA:
- ABCC2, ABCC3, ABCC4, ABCG2 (PMID 35739735)

Interactions in context:
- [dimethyl phthalate co-treated with diethyl phthalate co-treated with Dibutyl Phthalate co-treated with butylbenzyl phthalate co-treated with Diethylhexyl Phthalate] results in increased expression of ABCC2 mRNA (PMID 35739735)
- [dimethyl phthalate co-treated with diethyl phthalate co-treated with Dibutyl Phthalate co-treated with butylbenzyl phthalate co-treated with Diethylhexyl Phthalate] results in increased expression of ABCC3 mRNA (PMID 35739735)
- [dimethyl phthalate co-treated with diethyl phthalate co-treated with Dibutyl Phthalate co-treated with butylbenzyl phthalate co-treated with Diethylhexyl Phthalate] results in increased expression of ABCC4 mRNA (PMID 35739735)
- [dimethyl phthalate co-treated with diethyl phthalate co-treated with Dibutyl Phthalate co-treated with butylbenzyl phthalate co-treated with Diethylhexyl Phthalate] results in increased expression of ABCG2 mRNA (PMID 35739735)
- dimethyl phthalate analog inhibits the reaction [Dihydrotestosterone binds to and results in increased activity of AR protein] (PMID 20943248)
- dimethyl phthalate inhibits the reaction [Dihydrotestosterone results in increased activity of AR protein] (PMID 28571686)

Effects on cell and tissue processes:
- dimethyl phthalate results in increased positive regulation of intracellular estrogen receptor signaling pathway, in Mammary Glands, Human, Cell Line (PMID 25449125)
